# Dibucaine Action Pathway (SMP0000396, PW000402)

Organism: Homo sapiens
Category: Metabolite Pathway / Drug Action

## Summary
Dibucaine exerts its local anaesthetic effect by blocking voltage-gated sodium channels in peripheral neurons. Dibucaine diffuses across the neuronal plasma membrane in its uncharged base form. Once inside the cytoplasm, it is protonated and this protonated form enters and blocks the pore of the voltage-gated sodium channel from the cytoplasmic side. For this to happen, the sodium channel must first become active so that so that gating mechanism is in the open state. Therefore dibucaine preferentially inhibits neurons that are actively firing.

## Proteins
Sodium/potassium-transporting ATPase subunit alpha-3 (ATP1A3, P13637); Alpha-1A adrenergic receptor (ADRA1A, P35348); Glutamate [NMDA] receptor subunit 3A (GRIN3A, Q8TCU5); Sodium channel subunit beta-1 (SCN1B, Q07699); ATPase, (Na+)/K+ transporting, beta 4 polypeptide (B7ZKV8); Beta-endorphin (POMC, P01203); Sodium channel protein type 10 subunit alpha (SCN10A, Q9Y5Y9); Sodium/potassium-transporting ATPase subunit gamma (FXYD2, P54710); Sodium/potassium-transporting ATPase subunit beta-3 (ATP1B3, P54709); Sodium-dependent noradrenaline transporter (SLC6A2, P23975); Neuroendocrine convertase 2 (PCSK2, P16519); Neuronal acetylcholine receptor subunit alpha-4 (CHRNA4, P43681); Pro-opiomelanocortin (POMC, P01189); D(1A) dopamine receptor (DRD1, P21728); Neuronal acetylcholine receptor subunit beta-2 (CHRNB2, P17787); Sodium-dependent serotonin transporter (SLC6A4, P31645); Sodium/potassium-transporting ATPase subunit beta-1 (ATP1B1, P05026); Sodium/potassium-transporting ATPase subunit beta-2 (ATP1B2, P14415); Sodium/potassium-transporting ATPase subunit alpha-4 (ATP1A4, Q13733); Sodium/potassium-transporting ATPase subunit alpha-1 (ATP1A1, P05023); Voltage-dependent calcium channel subunit alpha-2/delta-2 (CACNA2D2, Q9NY47); Sodium-dependent dopamine transporter (SLC6A3, Q01959); Voltage-dependent P/Q-type calcium channel subunit alpha-1A (CACNA1A, O00555); Mu-type opioid receptor (OPRM1, P35372); Glutamate [NMDA] receptor subunit zeta-1 (GRIN1, Q05586); 5-hydroxytryptamine receptor 1A (HTR1A, P08908); Voltage-dependent L-type calcium channel subunit beta-1 (CACNB1, Q02641); Kv channel-interacting protein 2 (KCNIP2, Q9NS61); Glutamate [NMDA] receptor subunit epsilon-1 (GRIN2A, Q12879); Potassium voltage-gated channel subfamily D member 2 (KCND2, Q9NZV8); Sodium/potassium-transporting ATPase subunit alpha-2 (ATP1A2, P50993)

## Metabolites
Adenosine diphosphate; Adenosine triphosphate; Calcium; Dibucaine; Dopamine; Norepinephrine; Phosphate; Potassium; Serotonin; Sodium; Water

## Reactions and transport
1. Transport: Potassium [Cytoplasm] => Potassium [Extracellular Space]; transporter: Nicotinic Acetylcholine Receptor (CHRNB2, CHRNA4), Voltage Gated Potassium Channel (KCND2, KCNIP2)
2. Transport: Sodium [Extracellular Space] => Sodium [Cytoplasm]; transporter: Sodium channel (SCN10A, SCN1B), Nicotinic Acetylcholine Receptor (CHRNB2, CHRNA4)
3. Transport: Calcium [Extracellular Space] => Calcium [Cytoplasm]; transporter: L type Calcium channel (CACNA2D2, CACNB1, CACNA1A), Nicotinic Acetylcholine Receptor (CHRNB2, CHRNA4), Glutamate receptor ionotropic (GRIN3A, GRIN2A, GRIN1)
4. Transport: Norepinephrine => Norepinephrine [Extracellular Space]
5. Transport: Sodium [Extracellular Space] + Norepinephrine [Extracellular Space] => Norepinephrine + Sodium; transporter: Sodium-dependent noradrenaline transporter (SLC6A2)
6. Transport: Serotonin => Serotonin [Extracellular Space]
7. Transport: Sodium [Extracellular Space] + Serotonin [Extracellular Space] => Serotonin + Sodium; transporter: Sodium-dependent serotonin transporter (SLC6A4)
8. Transport: Sodium [Extracellular Space] + Dopamine [Extracellular Space] => Dopamine + Sodium; transporter: Sodium-dependent dopamine transporter (SLC6A3)
9. Transport: Dopamine => Dopamine [Extracellular Space]
10. Adenosine triphosphate [Neuron, Cytoplasm] + Water [Neuron, Cytoplasm] + 3 Sodium [Neuron, Cytoplasm] + 2 Potassium [Neuron, Extracellular Space] => Adenosine diphosphate [Neuron, Cytoplasm] + Phosphate [Neuron, Cytoplasm] + 3 Sodium [Neuron, Extracellular Space] + 2 Potassium [Neuron, Cytoplasm]; enzyme: Sodium/potassium ATPase (ATP1A3, ATP1A2, FXYD2, ATP1B3, ATP1A4, ATP1B2, ATP1B1, ATP1A1) in Cell Membrane; EC 3.6.3.9
11. Pro-opiomelanocortin (POMC) => Beta-endorphin (POMC); enzyme: Neuroendocrine convertase 2 (PCSK2); EC 3.4.21.94
12. Transport: Beta-endorphin (POMC) => Beta-endorphin (POMC) [Extracellular Space]

## Regulation
Activation (+): Norepinephrine activation of Alpha-1A adrenergic receptor; Alpha-1A adrenergic receptor (ADRA1A) [Cell Membrane]; Norepinephrine [Extracellular Space]
Activation (+): Dopamine activation of dopamine receptor; Dopamine [Extracellular Space]; D(1A) dopamine receptor (DRD1) [Cell Membrane]
Inhibition (-): Sodium channel (SCN1B, SCN10A) [Cell Membrane]; Dibucaine; Dibucaine inhibition of Sodium Channel
Activation (+): Beta-Endorphin activation of Mu-Type Receptor; Beta-endorphin (POMC) [Extracellular Space]; Mu-type opioid receptor (OPRM1) [Cell Membrane]
Activation (+): Serotonin activate of 5-hydroxytryptamine receptor 1A; 5-hydroxytryptamine receptor 1A (HTR1A) [Cell Membrane]; Serotonin [Extracellular Space]

## Linked pathways
Dibucaine inhibition of Sodium Channel; Beta-Endorphin activation of Mu-Type Receptor; Serotonin activate of 5-hydroxytryptamine receptor 1A; Norepinephrine activation of Alpha-1A adrenergic receptor; Dopamine activation of dopamine receptor

## References
PMID 19465198, PMID 8646465, PMID 9839820, PMID 16641997, PMID 21248752, PMID 7851891, PMID 19710327, PMID 29992740, PMID 11176968, PMID 10049321, PMID 8898206, PMID 1385409, PMID 1309651, PMID 7916667, PMID 9880589, PMID 10766861, PMID 10762351, PMID 9843794